MNXR203060: reaction in the MetaNetX namespace

Reaction: CMP-N-acetyl-beta-neuraminate + acetyl-CoA = CMP-N-acetyl-7-O-acetyl-beta-neuraminate + CoA
Mass and charge balanced.

The same reaction in each source database:
- Rhea 79555: CMP-N-acetyl-beta-neuraminate + acetyl-CoA = CMP-N-acetyl-7-O-acetyl-beta-neuraminate + CoA
